zinc finger and BTB domain-containing protein 14
KEGG ortholog K24804
Symbol: ZBTB14

[Genes in model organisms]
  Homo sapiens (human): ZBTB14
  Mus musculus (house mouse): Zbtb14
